# gremlin
KEGG ortholog K23318
Symbol: GREM

Pathways:
  TGF-beta signaling pathway (map04350)

Diseases:
  Tooth agenesis (H00625)

Genes in model organisms:
  Homo sapiens (human): GREM1, GREM2
  Mus musculus (house mouse): Grem1, Grem2
  Caenorhabditis elegans (nematode): F35B12.10
  Rattus norvegicus (rat): Grem2, Grem1
  Danio rerio (zebrafish): grem2a, grem1b, grem1a, grem2b

References:
  McMahon R et al. IHG-2, a mesangial cell gene induced by high glucose, is human gremlin. Regulation by extracellular glucose concentration, cyclic mechanical strain, and  transforming growth factor-beta1. J Biol Chem 275:9901-4 (2000) doi:10.1074/jbc.275.14.9901
  Minabe-Saegusa C et al. Sequence and expression of a novel mouse gene PRDC (protein related to DAN and cerberus) identified by a gene trap approach. Dev Growth Differ 40:343-53 (1998) PMID:9639362
